Chorismate biosynthesis in Cutibacterium acnes (strain DSM 16379 / KPA171202) (Propionibacterium acnes)

Class: Metabolic intermediate biosynthesis

Sub-pathway: chorismate from D-erythrose 4-phosphate and phosphoenolpyruvate
Step 2 of 7: 3-dehydroquinate synthase, gene aroB (PPA1184), UniProt Q6A8I2, EC 4.2.3.4
  7-phospho-2-dehydro-3-deoxy-D-arabino-heptonate = 3-dehydroquinate + phosphate [RHEA:21968]
  Cofactors: Co(2+), Zn(2+), NAD(+)
  Location: Cytoplasm
  Evidence for the pathway: by sequence model
Step 7 of 7: Chorismate synthase, gene aroC (PPA1182), UniProt Q6A8I4, EC 4.2.3.5
  5-O-(1-carboxyvinyl)-3-phosphoshikimate = chorismate + phosphate [RHEA:21020]
  Cofactors: FMNH2
  Function: Catalyzes the anti-1,4-elimination of the C-3 phosphate and the C-6 proR hydrogen from 5-enolpyruvylshikimate-3-phosphate (EPSP) to yield chorismate, which is the branch point compound that serves as the starting substrate for the three terminal pathways of aromatic amino acid biosynthesis. This reaction introduces a second double bond into the aromatic ring system.
  Evidence for the pathway: by sequence model
